DKFZP686O1553: pathway-derived functional interactions
Reactome functional interaction network. Organism: Homo sapiens.

DKFZP686O1553 is functionally linked, without direction, to [same complex, shared input] MASP2, MBL2.